LSM6: innate immunity interactions
Curated in InnateDB. Organism: Homo sapiens.

APP physically associates with LSM6 (physical association). protein array, PMID 21832049